Pathway figure: AMP-activated protein kinase (AMPK) beyond metabolism
Paper: AMP-activated protein kinase (AMPK) beyond metabolism. Toran Sanli, et al. Cancer Biol Ther. 2014 Feb 1;15(2):156-169. PMC3928130, F4
Candidate Homo sapiens genes, from OCR of the figure and alias matching: ATM, SESN2, RHEB

Caption: Figure 4. Participation of AMPK in chronic molecular responses of cancer cells to chemo- and radiotherapy. Chemo- and radiation therapy elicit signal transduction pathways at the level of DNA damage, starting with rapid activation of ATM in the nucleus at the site of the DNA lesion. To mediate cell cycle arrest ATM phosphorylates AMPK, which coordinates its activity with numerous cell cycle regulators including p53, p27kip1, and p21cip1 to arrest cell cycle progression. Additionally, AMPK can signal to p53 and its downstream effector SESN2 to generate a positive-feedback loop of sustained activity under times of genotoxic stress. Following DNA damage AMPK activity becomes redistributed to the cytoplasm whereby can modulate the radio-/chemo-sensitivity of cancer cells by inhibiting pathways of survival, including the Akt-mTOR signaling cascade. Abbreviations: ATM, ataxia telangiectasia mutated; AMPK, AMP-activated protein kinase; SESN2, sestrin 2; LKB1, liver-kinase B1; TSC, tuberous sclerosis proteins 1/2; PI3K, phosphatidylinositide 3-kinases; Rheb, Ras homolog enriched in brain; mTOR, mammalian target of rapamycin.
